Reaction: H(+) (MNXM1) + 7alpha-hydroxycholest-4-en-3-one (MNXM730346) + NADPH (MNXM738702) = NADP(+) (MNXM5) + 25-hydroxycholesterol (MNXM740834)
Mass and charge balanced.
Compounds:
- H(+) (MNXM1; mnx:PROTON), H, charge 1, SMILES [H+]
- 7alpha-hydroxycholest-4-en-3-one (MNXM730346; chebi:17899), C27H44O2, charge 0, SMILES CC(C)CCC[C@@H](C)[C@H]1CC[C@H]2[C@@H]3[C@H](O)CC4=CC(=O)CC[C@]4(C)[C@H]3CC[C@]12C
- NADPH (MNXM738702; chebi:57783), C21H26N7O17P3, charge -4, SMILES NC(=O)C1=CN([C@@H]2O[C@H](COP(=O)([O-])OP(=O)([O-])OC[C@H]3O[C@@H](N4C=NC5=C4N=CN=C5N)[C@H](OP(=O)([O-])[O-])[C@@H]3O)[C@@H](O)[C@H]2O)C=CC1
- NADP(+) (MNXM5; chebi:58349), C21H25N7O17P3, charge -3, SMILES NC(=O)C1=CC=C[N+]([C@@H]2O[C@H](COP(=O)([O-])OP(=O)([O-])OC[C@H]3O[C@@H](N4C=NC5=C4N=CN=C5N)[C@H](OP(=O)([O-])[O-])[C@@H]3O)[C@@H](O)[C@H]2O)=C1
- 25-hydroxycholesterol (MNXM740834; chebi:42977), C27H46O2, charge 0, SMILES C[C@H](CCCC(C)(C)O)[C@H]1CC[C@H]2[C@@H]3CC=C4C[C@@H](O)CC[C@]4(C)[C@H]3CC[C@]12C

The same reaction in each source database:
- BiGG: H+ + Nicotinamide adenine dinucleotide phosphate - reduced + 7alpha-Hydroxycholest-4-en-3-one = Nicotinamide adenine dinucleotide phosphate + 25-Hydroxycholesterol
- VMH: Nicotinamide adenine dinucleotide phosphate + 25-hydroxycholesterol => h + Nicotinamide adenine dinucleotide phosphate - reduced + 7alpha-hydroxycholest-4-en-3-one

Names: Cholest-5-ene-3beta,7alpha-diol:NAD+ 3-oxidoreductase Bile acid biosynthesis; cholest-5-ene-3beta,7alpha-diol 3beta-dehydrogenase
EC numbers: 1.1.1.181 (cholest-5-ene-3beta,7alpha-diol 3beta-dehydrogenase)
Source identifiers: BiGG r0672, VMH r0672
MetaNetX MNXR105366
